kaempferol + S-adenosyl-L-methionine = kaempferol 7-methyl ether + S-adenosyl-L-homocysteine + H(+)
Rhea reaction RHEA:73119

Participants:
- kaempferol [kaempferol oxoanion]: CHEBI:58573; formula C15H9O6, charge -1; SMILES O=c1c([O-])c(-c2ccc(O)cc2)oc2cc(O)cc(O)c12
- S-adenosyl-L-methionine [S-adenosyl-L-methionine zwitterion]: CHEBI:59789; formula C15H23N6O5S, charge 1; SMILES C[S+](CC[C@H]([NH3+])C(=O)[O-])C[C@H]1O[C@@H](n2cnc3c(N)ncnc32)[C@H](O)[C@@H]1O
- kaempferol 7-methyl ether [kaempferol-3-olate 7-methyl ether]: CHEBI:192707; formula C16H11O6, charge -1; SMILES COc1cc(O)c2c(=O)c([O-])c(-c3ccc(O)cc3)oc2c1
- S-adenosyl-L-homocysteine [S-adenosyl-L-homocysteine zwitterion]: CHEBI:57856; formula C14H20N6O5S, charge 0; SMILES Nc1ncnc2c1ncn2[C@@H]1O[C@H](CSCC[C@H]([NH3+])C(=O)[O-])[C@@H](O)[C@H]1O
- H(+) [hydron]: CHEBI:15378; formula H, charge 1; SMILES [H+]
Reaction SMILES (left to right): O=C1C([O-])=C(C2=CC=C(O)C=C2)OC2=C1C(O)=CC(O)=C2.C[S+](CC[C@H]([NH3+])C(=O)[O-])C[C@H]1O[C@@H](N2C=NC3=C2N=CN=C3N)[C@H](O)[C@@H]1O>>COC1=CC2=C(C(=O)C([O-])=C(C3=CC=C(O)C=C3)O2)C(O)=C1.NC1=NC=NC2=C1N=CN2[C@@H]1O[C@H](CSCC[C@H]([NH3+])C(=O)[O-])[C@@H](O)[C@H]1O.[H+]
Status: approved, chemically balanced.

Enzymes curated in Swiss-Prot (2 proteins, 1 organisms):
- Mentha piperita (Peppermint) (Mentha aquatica x Mentha spicata): OMT1B, Flavonoid 7-O-methyltransferase 1B (Q6VMW1; physiological direction left-to-right; experimental; PMID:14697269); OMT1A, Flavonoid 7-O-methyltransferase 1A (Q6VMW2; physiological direction left-to-right; experimental; PMID:14697269)

Literature: PMID:14697269
